Pathway figure: Nectin adhesion pathway (positive regulation of JNK cascade) was more active in the nonresponder tumors (upper panel) than in the responder tumors (lower panel)
Paper: RNA sequencing profiles and diagnostic signatures linked with response to ramucirumab in gastric cancer. Maxim Sorokin, et al. Cold Spring Harb Mol Case Stud. 2020 Apr;6(2):a004945. PMC7133748, Figure 2
Text mining of the figure suggests these Homo sapiens genes: SRC, FARP2, CDC42

Caption: The nectin adhesion pathway (positive regulation of JNK cascade) was more active in the nonresponder tumors (upper panel) than in the responder tumors (lower panel). The pathway is shown as an interacting network in which green arrows indicate activation. Gene expression values were geometrically averaged for responders and nonresponders. The depth of color of each node of the network corresponds to the logarithms of the case-to-normal (CNR) expression rate for each node, in which “normal” is a geometric average between normal tissue samples. The normal tissue gene expression profiles for healthy donors were taken from the ANTE database (). The scale represents the extent of up/down-regulation of the pathway nodes. PAL (pathway activation level) was calculated using the Oncobox software (described in Methods).
